IGFBP4 (cpd27266) in ModelSEED biochemistry

Synonyms: an insulin-like growth factor-binding protein 4

MetaCyc IGFBP4

Consumed in:
- IGFBP4 <=> 2 Peptides (rxn22053, EC 3.4.24.79)
- H2O + IGFBP4 <=> 2 Peptides-holder (rxn47504)